Automatic matches of the figure's words to Homo sapiens gene names (unchecked): IRF3, GSDMD, TNF
Automatic matches of the figure's words to Mus musculus gene names (unchecked): Irf3, Gsdmd, Tnf, pad

Caption: Mechanisms by which STING regulates NETs formation via the activation of GSDMD in viral pneumonia. The STING signaling pathway and its downstream signaling molecules in lung epithelial cells are activated by the virus to produce type I interferon, which leads to the production of pro-inflammatory and chemokine factors and then recruit neutrophils. GSDMD activity is regulated by the activation of STING in neutrophils, leading to the formation of NETs and thereby exacerbating viral pneumonia
Paper: STING regulates NETs formation by activating GSDMD in influenza viral pneumonia. Rongrong Huang, et al. Front Immunol. 2025;16(NA). PMC12260538, F9
Pathway figure: Mechanisms by which STING regulates NETs formation via the activation of GSDMD in viral pneumonia
